Organism: Chlorobium phaeobacteroides (strain DSM 266 / SMG 266 / 2430)

Sub-pathway: biotin from 7,8-diaminononanoate
Step 2 of 2: Biotin synthase, gene bioB (Cpha266_0112), UniProt A1BCQ5, EC 2.8.1.6
  (4R,5S)-dethiobiotin + (sulfur carrier)-SH + 2 reduced [2Fe-2S]-[ferredoxin] + 2 S-adenosyl-L-methionine = (sulfur carrier)-H + biotin + 2 5'-deoxyadenosine + 2 L-methionine + 2 oxidized [2Fe-2S]-[ferredoxin] [RHEA:22060]
  Cofactors: [4Fe-4S] cluster, [2Fe-2S] cluster
  Function: Catalyzes the conversion of dethiobiotin (DTB) to biotin by the insertion of a sulfur atom into dethiobiotin via a radical-based mechanism.
  Evidence for the pathway: by sequence model

Pathway: biotin biosynthesis (cofactor biosynthesis) in Chlorobium phaeobacteroides (strain DSM 266 / SMG 266 / 2430).
